Tetrahydrofolate interconversion in Saccharomyces cerevisiae (strain ATCC 204508 / S288c) (Baker's yeast)

Class: One-carbon metabolism

Member: C-1-tetrahydrofolate synthase, cytoplasmic, gene ADE3 (YGR204W), UniProt P07245, EC 1.5.1.5, 3.5.4.9, 6.3.4.3
  (6R)-5,10-methylene-5,6,7,8-tetrahydrofolate + NADP(+) <=> (6R)-5,10-methenyltetrahydrofolate + NADPH [RHEA:22812] PMID:3514599, PMID:8464869
  (6R)-5,10-methenyltetrahydrofolate + H2O <=> (6R)-10-formyltetrahydrofolate + H(+) [RHEA:23700] PMID:3514599, PMID:8464869
  (6S)-5,6,7,8-tetrahydrofolate + formate + ATP <=> (6R)-10-formyltetrahydrofolate + ADP + phosphate [RHEA:20221] PMID:3514599, PMID:8464869
  Location: Cytoplasm. Nucleus
Member: Methylenetetrahydrofolate reductase 1, gene MET12 (YPL023C), UniProt P46151, EC 1.5.1.20
  (6S)-5-methyl-5,6,7,8-tetrahydrofolate + NADP(+) = (6R)-5,10-methylene-5,6,7,8-tetrahydrofolate + NADPH + H(+) [RHEA:19817]
  (6S)-5-methyl-5,6,7,8-tetrahydrofolate + NAD(+) = (6R)-5,10-methylene-5,6,7,8-tetrahydrofolate + NADH + H(+) [RHEA:19821]
  Cofactors: FAD
Member: Methylenetetrahydrofolate reductase 2, gene MET13 (YGL125W), UniProt P53128, EC 1.5.1.53
  (6S)-5-methyl-5,6,7,8-tetrahydrofolate + NADP(+) = (6R)-5,10-methylene-5,6,7,8-tetrahydrofolate + NADPH + H(+) [RHEA:19817] PMID:11729203
  Cofactors: FAD
Member: C-1-tetrahydrofolate synthase, mitochondrial, gene MIS1 (YBR084W), UniProt P09440, EC 1.5.1.5, 3.5.4.9, 6.3.4.3
  (6R)-5,10-methylene-5,6,7,8-tetrahydrofolate + NADP(+) <=> (6R)-5,10-methenyltetrahydrofolate + NADPH [RHEA:22812] PMID:3528153
  (6R)-5,10-methenyltetrahydrofolate + H2O <=> (6R)-10-formyltetrahydrofolate + H(+) [RHEA:23700] PMID:3528153
  (6S)-5,6,7,8-tetrahydrofolate + formate + ATP <=> (6R)-10-formyltetrahydrofolate + ADP + phosphate [RHEA:20221] PMID:3528153
  Location: Mitochondrion
  Function: Mitochondrial isozyme of C-1-tetrahydrofolate synthase. The trifunctional enzyme catalyzes the interconversion of the one-carbon derivatives of tetrahydrofolate (THF) between different oxidation states by the enzymatic activities 10-formyltetrahydrofolate synthetase, 5,lO-methenyltetrahydrofolate cyclohydrolase, and 5,lO-methylenetetrahydrofolate dehydrogenase.
  Evidence for the pathway: curator inference (PMID:3528153)
Member: Serine hydroxymethyltransferase, mitochondrial, gene SHM1 (YBR263W), UniProt P37292, EC 2.1.2.1
  (6R)-5,10-methylene-5,6,7,8-tetrahydrofolate + glycine + H2O = (6S)-5,6,7,8-tetrahydrofolate + L-serine [RHEA:15481]
  Cofactors: pyridoxal 5'-phosphate
  Location: Mitochondrion
Member: Serine hydroxymethyltransferase, cytosolic, gene SHM2 (YLR058C), UniProt P37291, EC 2.1.2.1
  (6R)-5,10-methylene-5,6,7,8-tetrahydrofolate + glycine + H2O = (6S)-5,6,7,8-tetrahydrofolate + L-serine [RHEA:15481] PMID:8132653
  Cofactors: pyridoxal 5'-phosphate
  Location: Cytoplasm
  Evidence for the pathway: curator inference (PMID:8132653)
